CREB5 (Homo sapiens): relations recorded in Comparative Toxicogenomics Database
Gene-to-gene relations here were derived automatically, often by joining two papers through a shared chemical. They need not mean that one gene acts on the other.

CREB5 has its expression controlled by NOG [PMID 27188386]; TGFB1 [PMID 30165855].
CREB5 has its state changed by AQP7 [PMID 11972053, 32406909]; AQP9 [PMID 11972053, 19341753, 32406909]; AS3MT [PMID 28537708, 32406909]; CTSL [PMID 23968587, 32406909]; GSTO1 [PMID 16930657, 32406909]; OGA; PNP [PMID 12928150, 19248796, 32406909]; SLCO1B1 [PMID 16479312, 32406909].
CREB5 is affected by 17alpha-ethynylestradiol [PMID 18936297, 26865667]; 17beta-estradiol [PMID 20106945, 30165855]; 2,2',4,4'-Tetrabromodiphenyl ether [PMID 23146750]; 4,4'-sulfonyldiphenol [PMID 30616060, 31601247]; 5-aza-2'-deoxycytidine [PMID 23300844]; Arsenic Trioxide [PMID 15761015]; CGP 52608 [PMID 28238834]; Copper [PMID 30911355]; Glyphosate [PMID 31295307]; N(alpha)-methyl-L-tryptophan [PMID 31054353]; N-Nitrosopyrrolidine [PMID 32234424]; N-methyl-4-phenylpyridinium [PMID 25234470, 32870474]; S-(1,2-dichlorovinyl)-L-cysteine [PMID 35811015]; T-2 toxin [PMID 31863870, 34581912]; aflatoxin B1 [PMID 27153756, 30157460]; all-trans-retinoic acid [PMID 21934132, 23724009]; aripiprazole [PMID 31476115]; aristolochic acid A [PMID 33212167]; arsenite(3-) [PMID 32406909]; azathioprine [PMID 22623647]; benzo[a]pyrene [PMID 27901495]; benzo[a]pyrene diol epoxide I [PMID 20382639]; benzo[e]pyrene [PMID 30157460]; beta-naphthoflavone [PMID 32858204]; bisphenol A [PMID 31601247].
CREB5 is affected by bisphenol F [PMID 31601247]; butanal [PMID 26079696]; carbamazepine [PMID 25979313]; chelator [PMID 30911355]; cisplatin [PMID 23300844, 27392435]; copper(II) sulfate [PMID 19549813]; crocidolite asbestos [PMID 17331233]; cyclosporin A [PMID 20106945, 25562108, 27989131]; deoxynivalenol [PMID 31863870, 35307453]; diallyl trisulfide [PMID 34995734]; dorsomorphin [PMID 27188386]; doxorubicin [PMID 29803840, 37062353]; entinostat [PMID 26272509, 27188386, 32870474]; enzyme inhibitor [PMID 23301498]; ethyl methanesulfonate [PMID 23649840]; formaldehyde [PMID 20655997, 23649840]; fulvestrant [PMID 31601247]; genistein [PMID 26865667]; hydralazine [PMID 17183730]; hydrogen peroxide [PMID 18951874]; lipopolysaccharide [PMID 25613284, 35811015]; melphalan [PMID 22363485]; methapyrilene [PMID 30157460]; methyl methanesulfonate [PMID 23649840]; methylmercury chloride [PMID 28001369].
CREB5 is affected by nickel sulfate [PMID 22714537]; ozone [PMID 31476115]; paracetamol [PMID 26690555, 29067470, 33387578]; pentanal [PMID 26079696]; pesticide [PMID 28396702]; phenobarbital [PMID 19159669]; phenylmercury acetate [PMID 26272509, 27188386]; progesterone [PMID 21795739]; rosuvastatin calcium [PMID 18192897]; rotenone [PMID 29955902, 32870474]; silicon dioxide [PMID 22300531, 23806026, 25351596, 25895662]; silver molecular entity [PMID 29703973]; sodium arsenite [PMID 26674514, 34032870]; sulforaphane [PMID 31838189]; thalidomide [PMID 32756504]; triclosan [PMID 30510588]; valproic acid [PMID 17183730, 24383497, 28001369, 29154799, 29501571]; zinc oxide [PMID 27185063]; zoledronic acid [PMID 24714768].
CREB5 is in a complex with G3BP1; RORA.